Reaction: 2 antipyrine + 2 H(+) + O2 + 2 NADPH = 2 edaravone + 2 NADP(+) + 2 methanol
Mass and charge balanced.
Compounds:
- antipyrine (MNXM10720; chebi:31225), C11H12N2O, charge 0, SMILES CC1=CC(=O)N(C2=CC=CC=C2)N1C
- H(+) (MNXM1; mnx:PROTON), H, charge 1, SMILES [H+]
- O2 (MNXM735438; chebi:15379), O2, charge 0, SMILES O=O
- NADPH (MNXM738702; chebi:57783), C21H26N7O17P3, charge -4, SMILES NC(=O)C1=CN([C@@H]2O[C@H](COP(=O)([O-])OP(=O)([O-])OC[C@H]3O[C@@H](N4C=NC5=C4N=CN=C5N)[C@H](OP(=O)([O-])[O-])[C@@H]3O)[C@@H](O)[C@H]2O)C=CC1
- edaravone (MNXM1364664; chebi:31530), C10H10N2O, charge 0, SMILES CC1=NN(C2=CC=CC=C2)C(=O)C1
- NADP(+) (MNXM5; chebi:58349), C21H25N7O17P3, charge -3, SMILES NC(=O)C1=CC=C[N+]([C@@H]2O[C@H](COP(=O)([O-])OP(=O)([O-])OC[C@H]3O[C@@H](N4C=NC5=C4N=CN=C5N)[C@H](OP(=O)([O-])[O-])[C@@H]3O)[C@@H](O)[C@H]2O)=C1
- methanol (MNXM729799; chebi:17790), CH4O, charge 0, SMILES [H]OC([H])([H])[H]

The same reaction in each source database:
- BiGG: Methanol + Nicotinamide adenine dinucleotide phosphate + Dmantipyrine c = H+ + Nicotinamide adenine dinucleotide phosphate - reduced + 0.5 O2 O2 + Antipyrene c

Names: Cytochrome P450 2C18

Source identifiers: BiGG P4502C18
MetaNetX MNXR102273
